Organism: Vibrio splendidus LGP32
Source: RegPrecise 3
Regulator type: Transcription factor
Size: 1 genes in 1 operons
Method: comparative genomics reconstruction; positions are relative to the first gene's start codon

Regulated operons:
Operon pdxO
  Site: AACTGGATCCAA-(11)-AAGTGGCTCTAT-(2)-AATAGACCAGTT at -90 (score 14.9)
  pdxO (VS_II0336): Pyridoxamine 5'-phosphate oxidase-related, FMN-binding

Regulon: PdxW regulon
Biological process: Pyridoxine/pyridoxal homeostasis
Effector: Pyridoxal-5-phosphate
Regulator family: GntR/MocR
Regulator locus tag: VS_II0337
Regulog: PdxW - Vibrionales
